MNXR153837: Pyrroloquinoline quinone biosynthesis 1pqq

Reaction: 6 2 amino 2 carboxylatoethyl 7 hydroxy 8 oxo 1 2 3 4 7 8 hexahydroquinoline 2 4 dicarboxylate = 6 2 amino 2 carboxylatoethyl 1 2 3 4 tetrahydroquinoline 2 4 dicarboxylate + O2
Not balanced or not checked.

The same reaction in each source database:
- BiGG 1PQQS (Pyrroloquinoline quinone biosynthesis 1pqq): 6  2 amino 2 carboxylatoethyl  7 hydroxy 8 oxo 1 2 3 4 7 8 hexahydroquinoline 2 4 dicarboxylate = O2 O2 + 6  2 amino 2 carboxylatoethyl  1 2 3 4 tetrahydroquinoline 2 4 dicarboxylate
